Pathway figure: Main metabolic fluxes connecting exchange metabolites Suc, Gln, Glu, and 2-og
Paper: A Comprehensively Curated Genome-Scale Two-Cell Model for the Heterocystous Cyanobacterium Anabaena sp. PCC 7120. David Malatinszky, et al. Plant Physiol. 2017 Jan;173(1):509-523. PMC5210747, F6

Caption: Main metabolic fluxes connecting exchange metabolites Suc, Gln, Glu, and 2-og. Panels are labeled according to cases on (blue dots) and C, and show increasing growth rates from case A to case J. Exchange reactions are as follows: A, +Suc −Glu; G, +Glu −Gln; I, +Glu −Gln −2-og; J, +Suc +Glu −Gln −2-og. Ratio of Glu to Gln was unbound. Compounds in red indicate a sink or uptake of an external metabolite. Orange arrows in the heterocyst highlight reactions providing electrons (NADPH) for nitrogenase. BMG, Biomass (growth); BMM, biomass (maintenance). Enzyme names are highlighted in yellow. Upper cells, Heterocysts; lower cells, vegetative cells. oPPP, oxidative pentose-phosphate pathway; BMM, biomass (maintenance); G3P, glyceraldehyde 3-phosphate; E4P, erythrose 4-phosphate; S7P, sedoheptulose 7-phoshate; Xu5P, xylulose 5-phosphate; PEP, phosphoenolpyruvate; Pyr, pyruvate; AAT, aspartate aminotransferase; Mal, malate; Fum, fumarate; OAA, oxaloacetate; RuBP, ribulose 1,5-bisphosphate; BMG, biomass (growth).
